RHEA:87747: 4-fluorobenzoate + ATP + CoA = 4-fluorobenzoyl-CoA + AMP + diphosphate

Left side:
- 4-fluorobenzoate: CHEBI:27893; formula C7H4FO2, charge -1
- ATP [ATP(4−)]: CHEBI:30616; formula C10H12N5O13P3, charge -4; SMILES Nc1ncnc2c1ncn2[C@@H]1O[C@H](COP(=O)([O-])OP(=O)([O-])OP(=O)([O-])[O-])[C@@H](O)[C@H]1O
- CoA [coenzyme A(4−)]: CHEBI:57287; formula C21H32N7O16P3S, charge -4; SMILES CC(C)(COP(=O)([O-])OP(=O)([O-])OC[C@H]1O[C@@H](n2cnc3c(N)ncnc32)[C@H](O)[C@@H]1OP(=O)([O-])[O-])[C@@H](O)C(=O)NCCC(=O)NCCS
Right side:
- 4-fluorobenzoyl-CoA [4-fluorobenzoyl-CoA(4−)]: CHEBI:188475; formula C28H35FN7O17P3S, charge -4
- AMP [adenosine 5'-monophosphate(2−)]: CHEBI:456215; formula C10H12N5O7P, charge -2; SMILES Nc1ncnc2c1ncn2[C@@H]1O[C@H](COP(=O)([O-])[O-])[C@@H](O)[C@H]1O
- diphosphate [diphosphate(3−)]: CHEBI:33019; formula HO7P2, charge -3; SMILES O=P([O-])([O-])OP(=O)([O-])O
Status: approved, chemically balanced.
Cross-references: KEGG R08117

Literature: PMID:15068371
